Malonyl-CoA biosynthesis in Rhizobium rhizogenes (strain K84 / ATCC BAA-868) (Agrobacterium radiobacter)

Class: Lipid metabolism

Sub-pathway: malonyl-CoA from acetyl-CoA
Step 1 of 1: Acetyl-coenzyme A carboxylase carboxyl transferase subunit alpha, gene accA (Arad_4239), UniProt B9JBU0, EC 2.1.3.15
  N(6)-carboxybiotinyl-L-lysyl-[protein] + acetyl-CoA = N(6)-biotinyl-L-lysyl-[protein] + malonyl-CoA [RHEA:54728]
  Location: Cytoplasm
  Evidence for the pathway: by sequence model
Step 1 of 1: Acetyl-coenzyme A carboxylase carboxyl transferase subunit beta, gene accD (Arad_0030), UniProt B9JG45, EC 2.1.3.15
  N(6)-carboxybiotinyl-L-lysyl-[protein] + acetyl-CoA = N(6)-biotinyl-L-lysyl-[protein] + malonyl-CoA [RHEA:54728]
  Location: Cytoplasm
  Evidence for the pathway: by sequence model
